Target family: Atypical SLC22B subfamily
Class: transporter

Members:
- synaptic vesicle glycoprotein 2A: SV2A (synaptic vesicle glycoprotein 2A)